cg2766 regulon
Corynebacterium glutamicum ATCC 13032, CoryneRegNet 7

Repressed targets (10):
Operon starting at cg2678
  - cg2675: predicted
  - cg2674: predicted
  - cg2676: predicted
  - cg2677: predicted
  - cg2678: predicted
- menE (cg0533): predicted
- cg1421: predicted
- cg0534: predicted
- cg2290: predicted
- cg3344: predicted
